Type: protein
Organism: Homo sapiens

Curated causal relations that act on it:
- PLK1 (Serine/threonine-protein kinase PLK1) up-regulates the activity of [this protein] by phosphorylation at Thr125 (MIPQKNQtASGDSLD), Ser204 (HLDSSKIsVLEPPQE).
  Evidence (PMID 22535524; Homo sapiens, U2-OS cell): We show that Plk1 directly phosphorylates [this protein] at threonine 125 (T125) and serine 204 (S204), and that these two sites differentially regulate [this protein] function. Phosphorylation of S204 is required for the kinetochore localization and activity of [this protein] in prometaphase, and phosphorylation of T125 is required for [this protein] activity in the correction of k-MT attachment errors.
- KNSTRN (Small kinetochore-associated protein) down-regulates the activity of [this protein] by relocalization.
  Evidence (PMID 22535524; Homo sapiens, U2-OS cell): The protein astrin has been shown to remove [this protein] from kinetochores in metaphase through competitive binding of CLASP1 (Manning et al., 2010 blue right-pointing triangle). During prometaphase, Aurora B kinase activity prevents astrin from localizing to kinetochores (Manning et al., 2010 blue right-pointing triangle; Schmidt et al., 2010 blue right-pointing triangle). This permits [this protein] to localize to kinetochores to destabilize k-MT attachments to execute error correction through Plk1-dependent recruitment and activation.

Regulated entity: KIF2B
Identifier: Q8N4N8
Protein name: Kinesin-like protein KIF2B